OXCT1: pathway-derived functional interactions
Reactome functional interaction network. Organism: Homo sapiens.

OXCT1 is functionally linked, without direction, to [same complex, shared input] CLPP, CLPX, LONP1.